1-deoxy-D-xylulose-5-phosphate synthase (gene DXS, UniProt Q9ZM94, HMDBP13131); also called 1-deoxyxylulose-5-phosphate synthase, DXP synthase, DXPS

Organism: Helicobacter pylori J99
EC: 2.2.1.7
Specific function: Catalyzes the acyloin condensation reaction between C atoms 2 and 3 of pyruvate and glyceraldehyde 3-phosphate to yield 1-deoxy-D-xylulose-5-phosphate (DXP).
Domains: Transket_pyr (PF02779), Transketolase_C (PF02780), DXP_synthase_N (PF13292)

Pathways:
1-deoxy-D-xylulose 5-phosphate biosynthesis; Biosynthesis of secondary metabolites (map01110); Terpenoid backbone biosynthesis (map00900); Thiamine metabolism (map00730)

Gene Ontology:
Biological process: terpenoid biosynthetic process; thiamine biosynthetic process; 1-deoxy-D-xylulose 5-phosphate biosynthetic process
Molecular function: magnesium ion binding; thiamine pyrophosphate binding; 1-deoxy-D-xylulose-5-phosphate synthase activity

References:
PMID 9923682